(Gal)3
KEGG glycan G07437

[Properties]
- Mass: 504.4
- Composition: (Gal)3

[Cross-references]
- CCSD
- :
- 9874
- 10219
- 13733
- 15178
- 16797
- 20418
- GlyTouCan:
- G29011DA
- JCGGDB:
- JCGG-STR013204

[References]
- Tischer CA et al. Structure of the arabinogalactan from gum tragacanth (Astralagus gummifer). Carbohydr Res 337:1647-55 (2002) PMID:12423966
